Pathway figure: Change in the metabolism of adenosine signaling between the states of healthy and infected
Paper: Unfolding Role of a Danger Molecule Adenosine Signaling in Modulation of Microbial Infection and Host Cell Response. Jaden S. Lee, et al. Int J Mol Sci. 2018 Jan;19(1):199. PMC5796148, Figure 1
Text mining of the figure suggests these Homo sapiens genes: GPI, PANX1, ADA

Caption: The change in the metabolism of adenosine signaling between the states of healthy and infected. Adenosine signaling is a crucial contributor to the innate host defense mechanism. Extracellular ATP (eATP) is released to the extracellular space through Pannexin-1 channels (Panx-1). Once in the extracellular space, eATP may activate the P2X7 purinergic receptor or may be converted to adenosine by the CD39/CD73-mediated adenosine pathway. Extracellular adenosine can be metabolized into three separate ways: (1) be transported back into the cell via bi-directional equilibrative nucleoside transporters (ENT) in the direction of concentration gradient; (2) activate adenosine receptors (ARs) on the plasma membrane with the stimulation of P2X7; or (3) be degraded into inosine via adenosine deaminase (ADA). During infection, a substantial increase in the amount of extracellular ATP released by host cells is observed across many species of microbes [,,]. Subsequently, the level of extracellular adenosine and activation of ARs may be altered, potentially changing the outcome of their intracellular signaling cascades. Mucosal pathogens such as P. gingivalis can promote activation of anti-inflammatory ARs. This will further result in elevated cAMP formation via adenylate cyclase activity and subsequent activation of protein kinase A (PKA) and cAMP response element (CRE)-mediated gene expression that are shown to non-redundantly down-regulate inflammation []. P. gingivalis has also been shown to attenuate host oxygen-reactive-species (ROS) production and IL-1β release, while increasing bacterial effector secretion [,,,]. These specific molecular events described above culminate in the modulation of inflammation, which may lead to change the course and severity of infection.
